MNXR117336: reaction in the MetaNetX namespace

Reaction: an oxidized rusticyanin (MNXM12551) + a reduced Cyc1 cytochrome (MNXM148014) = a reduced rusticyanin (MNXM12877) + an oxidized Cyc1 cytochrome (MNXM148068)
Mass and charge balanced.
Compounds:
- an oxidized rusticyanin (MNXM12551; metacycM:Oxidized-Rusticyanins), H2CuN2S2*4, charge 2, SMILES [*]N[Cu+2](N[*])(S[*])S[*]
- a reduced Cyc1 cytochrome (MNXM148014; metacycM:Reduced-Cyc1-cytochromes), C34H32FeN4O4S2*2, charge -2, SMILES [*]SC(C)C1=C(C)C2=CC3=C(C(C)S[*])C(C)=C4C=C5C(C)=C(CCC(=O)[O-])C6=[N+]5[Fe-2]5(N7C(=CC1=[N+]25)C(C)=C(CCC(=O)[O-])C7=C6)N43
- a reduced rusticyanin (MNXM12877; metacycM:Reduced-Rusticyanins), H2CuN2S2*4, charge 1, SMILES [*]N[Cu+](N[*])(S[*])S[*]
- an oxidized Cyc1 cytochrome (MNXM148068; metacycM:Oxidized-Cyc1-cytochromes), C34H32FeN4O4S2*2, charge -1, SMILES [*]SC(C)C1=C(C)C2=CC3=C(C(C)S[*])C(C)=C4C=C5C(C)=C(CCC(=O)[O-])C6=[N+]5[Fe-]5(N7C(=CC1=[N+]25)C(C)=C(CCC(=O)[O-])C7=C6)N43

The same reaction in each source database:
- MetaCyc RXN-12076: an oxidized rusticyanin + a reduced Cyc1 cytochrome <= an oxidized Cyc1 cytochrome + a reduced rusticyanin
